Pathway figure: Molecular targets and mechanisms of cortex mori for lung cancer treatment: a network pharmacology study, molecular docking and in vitro and in vivo experimental validation
Paper: Molecular targets and mechanisms of cortex mori for lung cancer treatment: a network pharmacology study, molecular docking and in vitro and in vivo experimental validation. Ying-Ying Shao, et al. Front Oncol. 2025;15(NA). PMC12158998, F5
Text mining of the figure suggests these Homo sapiens genes: FHIT, RARB, POLK, CASP9, CASP3, PTEN, CDK2, SKP2, MAX

Caption: Small cell lung cancer pathway including PI3K-Akt signaling pathway and p53 signaling pathway
